SCNN1D: pathway-derived functional interactions
Reactome functional interaction network. Organism: Homo sapiens.

- SCNN1D is acted on by [activation] WNK1, WNK2, WNK3, WNK4.
- SCNN1D is acted on by [catalysis] NEDD4L, RAF1, SGK1, SGK2, SGK3, TSC22D3, WWP1.
- SCNN1D is functionally linked, without direction, to [same complex] SCNN1B, SCNN1G.
- SCNN1D is functionally linked, without direction, to [shared input] RPS27A, UBA52, UBB, UBC.